Organism: Bos taurus
Type: enzyme
General function: Involved in protein binding

Associated metabolites
Zinc

Protein: CHN1 protein (gene CHN1, UniProt A7Z037, BMDBP02331)